Candidate Mus musculus genes, from OCR of the figure and alias matching: Ie, Trpm5, Plcb2

Caption: Model of intestinal sweet taste sensing and signaling effectors. Sweet stimuli, including LCS, bind to STR comprised of a heterodimer of G-protein coupled receptors T1R2 and T1R3. Upon receptor binding an intracellular signaling cascade is activated, initiated by dissociation of G-protein gustducin into Gα and Gβγ subunits and activation of phospholipase C β2 (PLCβ2); intracellular Ca2+ is then released from inositol 1,4,5-trisphosphate-sensitive stores, leading to opening of the melastatin type-5 transient receptor potential cation channel (TRPM5) to sodium influx. Increases in intracellular Na+ and Ca2+ then depolarize the basolateral membrane, to facilitate release of peptide hormones such as GLP-2. GLP-2 may then trigger an enteric neuron pathway to release an unknown neuropeptide at nearby absorptive enterocytes leading to adenylate cyclase-dependent stablilization of the 3' end of SGLT-1 mRNA (to increase half-life), and SGLT-1 translation and insertion into the apical brush border membrane.
Paper: Gut Mechanisms Linking Intestinal Sweet Sensing to Glycemic Control. Denise Kreuch, et al. Front Endocrinol (Lausanne). 2018;9:741. PMC6288399, Figure 2
Pathway figure: Model of intestinal sweet taste sensing and signaling effectors
